PCGF3: innate immunity interactions
Curated in InnateDB. Organism: Homo sapiens.

- RNF2 (RING1B) physically associates with PCGF3 (physical association). anti bait coimmunoprecipitation, epithelial cell, prostate gland, PMID 24457600